MNXR185258: beta-amyrin 24-hydroxylase

Reaction: beta-amyrin + Reduced flavin + O2 = 24-hydroxy-beta-amyrin + Flavin + H2O
Not balanced or not checked.
EC numbers: 1.14.14.134 (beta-amyrin 24-hydroxylase)

The same reaction in each source database:
- ModelSEED rxn43600: O2 + beta-Amyrin + Reduced flavin = H2O + H+ + Flavin + 24-Hydroxy-beta-amyrin
